Organism: Homo sapiens
Source: UniProt tissue, tissue

Members (3):
LPAR5, LRRK2, OXGR1

Category: Caudate putamen